Organism: Xenopus laevis (African clawed frog)

Sub-pathway: glutathione from L-cysteine and L-glutamate
Step 2 of 2: Glutathione synthetase, gene gss, UniProt P35668, EC 6.3.2.3
  gamma-L-glutamyl-L-cysteine + glycine + ATP => glutathione + ADP + phosphate + H(+) [RHEA:13557]
  gamma-L-glutamyl-(2S)-2-aminobutanoate + glycine + ATP => ophthalmate + ADP + phosphate + H(+) [RHEA:72075]
  Cofactors: Mg(2+)
  Evidence for the pathway: by similarity

Pathway: glutathione biosynthesis (sulfur metabolism) in Xenopus laevis (African clawed frog).
